Automatic matches of the figure's words to Homo sapiens gene names (unchecked): C2, C3, CD46, CD55, C5, CD59
Automatic matches of the figure's words to Mus musculus gene names (unchecked): C2, ci, C3, Cd46, Cd55

Caption: Schematic diagram of the complement cascade. The classical pathway begins with the binding of the C1 complex to antigen-antibody complexes containing IgG or IgM. The lectin pathway is triggered by the binding of mannose-binding lectin (MBL), which is bound to proteolytic MBL-associated serine proteases (MASPs), to carbohydrate moieties. Both of these pathways result in cleavage of C2 and C4 to form C3 convertase. The alternative pathway starts with the autoactivation of C3, typically via direct binding of C3 to pathogens. This creates a unique version of C3 convertase that involves the cleavage of Factor B All complement pathways converge with the cleavage of C3 into C3a and C3b. C3b associates with C3 convertase, which cleaves C5 into C5a and C5b. The anaphylatoxins C3a and C5a have potent proinflammatory effects. C5b deposits on cell surfaces, where it forms the membrane attack complex (MAC), which induces cell lysis. Various inhibitory proteins disrupt the complement cascade, as labelled within the figure above.
Paper: Modulation of the Complement System by Neoplastic Disease of the Central Nervous System. Steven K. Yarmoska, et al. Front Immunol. 2021;12:689435. PMC8521155, F1
Pathway figure: The Complement System by Neoplastic Disease of the Central Nervous System
